alpha-Linolenic Acid Metabolism (SMP0121229, PW122524)

Organism: Arabidopsis thaliana
Category: Metabolite Pathway / Metabolic

Summary:
alpha-Linolenic acid is a poly-unsaturated fatty acid with an 18-carbon chain and three cis double bonds. Its primary role in Arabidopsis thaliana is in being a precursor of the phytohormone jasmonic acid. Being a precursor for jasmonic acid, it plays a role in gene responses to feeding from insects. It is also a precursor to other molecules involved in defense signalling such as cis-3-hexenyl acetate. alpha-Linolenic acid itself modulates gene transcription in response to hyperosmotic salinity, heat acclimation, and oxidative stress. alpha-Linolenic acid is released from the hydrolysis of a phosphatidylcholine membrane lipid. It then has a hydroperoxy group added by a dioxygenase in either the 2, 9, or 13 position to form 2(R)-HPOT, 9(S)-HPOT, or 13(S)-HPOT respectively. The oxidation of alpha-linolenic acid to 13(S)-HPOT is the first step in the jasmonic acid synthesis and leads to that separate pathway. 2(R)-HPOT is formed in an oil body and undergoes a spontaneous decarboxylation to form a heptadecatrienal. 9(S)-HPOT, or 13(S)-HPOT are both formed in a chloroplast and cleaved by probable inactive linolenate hydroperoxide lyase to form an aldehyde and an oxo-carboxylic acid. The hexenal from 13(S)-HPOT is reduced by alcohol dehydrogenase class-P to form a hexenol, which undergoes an esterification with acetyl-CoA to form 3-hexenyl acetate.

Proteins:
Lipoxygenase 2, chloroplastic (LOX2, P38418); Eukaryotic translation initiation factor 4E-2 (eIF4E3, Q9C7P2); Allene oxide synthase, chloroplastic (AOS, Q96242); Alpha-dioxygenase 1 (DOX1, Q9SGH6); Phospholipase A2-alpha (PLA2-ALPHA, Q8S8N6); Alcohol dehydrogenase class-P (ADH1, P06525); Phospholipase A(1) DAD1, chloroplastic (DAD1, Q948R1); (Z)-3-hexen-1-ol acetyltransferase (CHAT, Q9SRQ2); Linoleate 9S-lipoxygenase 5 (LOX5, Q9LUW0); Probable inactive linolenate hydroperoxide lyase (HPL1, B3LF83)

Metabolites:
(3Z)-3-Hexen-1-ol; (3Z,6Z)-3,6-Nonadienal; (9S,10E,12Z,15Z)-9-hydroperoxyoctadeca-10,12,15-trienoic acid; (R)-2-hydroperoxy-α-linolenic acid; (Z)-3-Hexenal; (all-Z)-8,11,14-Heptadecatrienal; 1-Acyl-sn-glycero-3-phosphocholine; 12-Oxo-9(Z)-dodecenoic acid; 13(S)-HPOTE; 9,10-Epoxyoctadecatrienoic acid; 9-Oxononanoic acid; Acetyl-CoA; Carbon dioxide; Coenzyme A; Hydrogen Ion; NAD; NADH; Oxygen; Phosphatidylcholine; Water; cis-3-Hexenyl acetate; α-Linolenic acid

Steps:
1. Phosphatidylcholine + Water => α-Linolenic acid + 1-Acyl-sn-glycero-3-phosphocholine; catalyst: Phospholipase A2-alpha (PLA2-ALPHA)
2. Transport: α-Linolenic acid [Plant-Type Vacuole] => α-Linolenic acid [Nucleus]
3. Transport: α-Linolenic acid [Chloroplast] => α-Linolenic acid [Nucleus]
4. Oxygen + α-Linolenic acid => 13(S)-HPOTE; catalyst: Lipoxygenase (eIF4E3, LOX2); EC 1.13.11.12; in Chloroplast
5. 13(S)-HPOTE => 12-Oxo-9(Z)-dodecenoic acid + (Z)-3-Hexenal; catalyst: Probable inactive linolenate hydroperoxide lyase (HPL1); in Chloroplast
6. Transport: (Z)-3-Hexenal [Cytosol] => (Z)-3-Hexenal [Chloroplast]
7. Hydrogen Ion + NADH + (Z)-3-Hexenal => NAD + (3Z)-3-Hexen-1-ol; catalyst: Alcohol dehydrogenase class-P (ADH1); EC 1.1.1.1; in Cytosol
8. (3Z)-3-Hexen-1-ol + Acetyl-CoA => Coenzyme A + cis-3-Hexenyl acetate; catalyst: (Z)-3-hexen-1-ol acetyltransferase (CHAT)
9. Oxygen + α-Linolenic acid => (9S,10E,12Z,15Z)-9-hydroperoxyoctadeca-10,12,15-trienoic acid; catalyst: Linoleate 9S-lipoxygenase 5 (LOX5); EC 1.13.11.58; in Chloroplast
10. (9S,10E,12Z,15Z)-9-hydroperoxyoctadeca-10,12,15-trienoic acid => (3Z,6Z)-3,6-Nonadienal + 9-Oxononanoic acid; catalyst: Probable inactive linolenate hydroperoxide lyase (HPL1); in Chloroplast
11. (9S,10E,12Z,15Z)-9-hydroperoxyoctadeca-10,12,15-trienoic acid => Water + 9,10-Epoxyoctadecatrienoic acid; catalyst: Allene oxide synthase, chloroplastic (AOS); in Chloroplast
12. α-Linolenic acid + Oxygen => (R)-2-hydroperoxy-α-linolenic acid; catalyst: Alpha-dioxygenase 1 (DOX1); EC 1.14.99.-; in Plant-Type Vacuole
13. Hydrogen Ion + (R)-2-hydroperoxy-α-linolenic acid => Water + Carbon dioxide + (all-Z)-8,11,14-Heptadecatrienal; spontaneous
14. Phosphatidylcholine + Water => 1-Acyl-sn-glycero-3-phosphocholine + α-Linolenic acid; catalyst: Phospholipase A(1) DAD1, chloroplastic (DAD1); in Chloroplast

Linked pathways:
Jasmonic Acid Biosynthesis (SMP0121206) via α-Linolenic acid

References:
PMID 25852698, PMID 17369372, PMID 17163881, PMID 23707506, PMID 24214535, PMID 16140037, PMID 10617197, PMID 27862469, PMID 12060227, PMID 11130713, PMID 16258015